Palovarotene Can Attenuate Heterotopic Ossification Induced by Tendon Stem Cells by Downregulating the Synergistic Effects of Smad and NFKB Signaling Pathway following Stimulation of the Inflammatory Microenvironment
Palovarotene Can Attenuate Heterotopic Ossification Induced by Tendon Stem Cells by Downregulating the Synergistic Effects of Smad and NF-κB Signaling Pathway following Stimulation of the Inflammatory Microenvironment. Junchao Huang, et al. Stem Cells Int. 2022;2022:1560943. PMC9071930, F7

A demonstration of palovarotene's effects and the synergistic effects of Smad and NF-κB signaling pathways following stimulation of the inflammatory microenvironment.

Automatic matches of the figure's words to Homo sapiens gene names (unchecked): MMP9, SOX9, RUNX2, ID1
